Ethanol
Chlorocebus sabaeus, Comparative Toxicogenomics Database, MeSH D000431

Interactions in context:
- [Nicotine co-treated with Ethanol] results in decreased expression of and results in decreased activity of CYP2A6 protein (PMID 22935730)
- [Nicotine co-treated with Ethanol] results in decreased expression of CYP2A6 mRNA (PMID 22935730)
- [Nicotine co-treated with Ethanol] results in increased expression of CYP2B6 protein (PMID 22935730)
